Pathway: glycine biosynthesis
Organism: Chloroherpeton thalassium (strain ATCC 35110 / GB-78)

Class: Amino-acid biosynthesis

Sub-pathway: glycine from L-serine
Step 1 of 1: Serine hydroxymethyltransferase, gene glyA (Ctha_1957), UniProt B3QUG2, EC 2.1.2.1
  (6R)-5,10-methylene-5,6,7,8-tetrahydrofolate + glycine + H2O = (6S)-5,6,7,8-tetrahydrofolate + L-serine [RHEA:15481]
  Cofactors: pyridoxal 5'-phosphate
  Location: Cytoplasm
  Evidence for the pathway: by sequence model
